SynGO synapse annotation of Mib1
Organism: Mus musculus
Type: Gene Ontology causal activity model
Rationale: Figure 1a,b: Mind Bomb-1 (MIB1) was identified in PSD biochemical fractions by by mass-spectrometry and MIB1 was enriched in PSD fraction as compared to synaptosomal and presynaptic fractions from Rat forebrains. Figure 1c-e: confocal imaging of immunofluorescence labeling for MIB1 and PSD-95 (DLG4) in 21DIV cultured hippocampal neurons showed partial co-localization. Figure 1j: immunoelectron microscopy of MIB1 confirmed localization to PSD and nearby vesicle-like structures in adult mouse cortex.. Experimental description: Results, Figure 1 legend: "The immunoelectron microscopy of Mib1, using a section of adult mouse cortex and diaminobenzidine as a chromagen"
Gene products: Mib1

Annotated activities:
1. activity of Mib1 [cell fractionation, cell-based assay, confocal microscopy, electron microscopy, immunodetection assay, mass spectrometry, qualitative western immunoblotting: PMID 17728463]
   occurs in: postsynaptic density (part of glutamatergic synapse (part of hippocampal formation)) [PMID 17728463]
2. activity of Mib1 [cell fractionation, cell-based assay, confocal microscopy, electron microscopy, immunodetection assay, mass spectrometry, qualitative western immunoblotting: PMID 17728463]
   occurs in: postsynaptic density (part of glutamatergic synapse (part of cerebral cortex)) [PMID 17728463]
3. activity of Mib1 [cell fractionation, cell-based assay, confocal microscopy, electron microscopy, immunodetection assay, mass spectrometry, qualitative western immunoblotting: PMID 17728463]
   occurs in: postsynaptic density (part of glutamatergic synapse (part of forebrain)) [PMID 17728463]